BCL6-ZBTB17 complex

Organism: Homo sapiens

Subunits:
B-cell lymphoma 6 protein (BCL6, UniProt P41182). Transcriptional repressor mainly required for germinal center (GC) formation and antibody affinity maturation which has different mechanisms of action specific to the lineage and biological functions. Forms complexes with different corepressors and histone deacetylases to repress the transcriptional expression of different subsets of target genes. Represses its target genes by binding directly to the DNA sequence 5'-TTCCTAGAA-3' (BCL6-binding site) or indirectly by repressing the transcriptional activity of transcription factors. In GC B-cells, represses genes that function in differentiation, inflammation, apoptosis and cell cycle control, also autoregulates its transcriptional expression and up-regulates, indirectly, the expression of some genes important for GC reactions, such as AICDA, through the repression of microRNAs expression, like miR155. An important function is to allow GC B-cells to proliferate very rapidly in response to T-cell dependent antigens and tolerate the physiological DNA breaks required for immunglobulin class switch recombination and somatic hypermutation without inducing a p53/TP53-dependent apoptotic response. In follicular helper CD4(+) T-cells (T(FH) cells), promotes the expression of T(FH)-related genes but inhibits the differentiation of T(H)1, T(H)2 and T(H)17 cells. Also required for the establishment and maintenance of immunological memory for both T- and B-cells. Suppresses macrophage proliferation through competition with STAT5 for STAT-binding motifs binding on certain target genes, such as CCL2 and CCND2. In response to genotoxic stress, controls cell cycle arrest in GC B-cells in both p53/TP53-dependedent and -independent manners. Besides, also controls neurogenesis through the alteration of the composition of NOTCH-dependent transcriptional complexes at selective NOTCH targets, such as HES5, including the recruitment of the deacetylase SIRT1 and resulting in an epigenetic silencing leading to neuronal differentiation.
Zinc finger and BTB domain-containing protein 17 (ZBTB17, UniProt Q13105). May function as a housekeeping DNA-binding protein that regulates the expression of specific genes. Has been shown to bind to the promoters of adenovirus major late protein and cyclin D1 and activate transcription. Also has potent growth arrest activity, probably through inhibition of cell cycle progression. Required for early embryonic development during gastrulation